Immune mechanisms antagonized by viral proteins leads to Influenza A Virus production increased
Key event relationship 3054, AOP-Wiki
Upstream event: Immune mechanisms antagonized by viral proteins
Downstream event: Influenza A Virus production increased

Part of:
- Binding of Influenza A Virus (IAV) to Sialic Acid Glycan Receptor leads to viral infection proliferation (AOP 506)